BLZF1: pathway-derived functional interactions
Reactome functional interaction network. Organism: Homo sapiens.

BLZF1 is functionally linked, without direction, to [same complex] GORASP2, RAB2A.
BLZF1 is functionally linked, without direction, to [same reaction] GOLGA2, GORASP1, PLK1, RAB1A.